fluoranthene (part 4 of 4)
Mus musculus, Comparative Toxicogenomics Database, MeSH C007738

- SB 203580 inhibits the reaction [[1-methylanthracene co-treated with fluoranthene] results in increased expression of SLC20A1 mRNA] (PMID 28329830)
- [1-methylanthracene co-treated with fluoranthene] results in increased expression of SLC22A23 mRNA (PMID 28329830)
- [1-methylanthracene co-treated with fluoranthene] results in decreased expression of SLC25A13 mRNA (PMID 28329830)
- [1-methylanthracene co-treated with fluoranthene] results in decreased expression of SLC25A23 mRNA (PMID 28329830)
- [1-methylanthracene co-treated with fluoranthene] results in increased expression of SLC25A25 mRNA (PMID 28329830)
- [1-methylanthracene co-treated with fluoranthene] results in increased expression of SLC25A30 mRNA (PMID 28329830)
- [1-methylanthracene co-treated with fluoranthene] results in increased expression of SLC25A37 mRNA (PMID 28329830)
- [1-methylanthracene co-treated with fluoranthene] results in decreased expression of SLC29A3 mRNA (PMID 28329830)
- [1-methylanthracene co-treated with fluoranthene] results in increased expression of SLC30A4 mRNA (PMID 28329830)
- [1-methylanthracene co-treated with fluoranthene] results in decreased expression of SLC31A2 mRNA (PMID 28329830)
- [1-methylanthracene co-treated with fluoranthene] results in decreased expression of SLC35D2 mRNA (PMID 28329830)
- [1-methylanthracene co-treated with fluoranthene] results in decreased expression of SLC35G1 mRNA (PMID 28329830)
- [1-methylanthracene co-treated with fluoranthene] results in increased expression of SLC38A2 mRNA (PMID 28329830)
- [1-methylanthracene co-treated with fluoranthene] results in decreased expression of SLC38A6 mRNA (PMID 28329830)
- [1-methylanthracene co-treated with fluoranthene] results in increased expression of SLC3A2 mRNA (PMID 28329830)
- [1-methylanthracene co-treated with fluoranthene] results in increased expression of SLC7A1 mRNA (PMID 28329830)
- SB 203580 inhibits the reaction [[1-methylanthracene co-treated with fluoranthene] results in increased expression of SLC7A1 mRNA] (PMID 28329830)
- [1-methylanthracene co-treated with fluoranthene] results in increased expression of SLC7A11 mRNA (PMID 28329830)
- SB 203580 inhibits the reaction [[1-methylanthracene co-treated with fluoranthene] results in increased expression of SLC7A11 mRNA] (PMID 28329830)
- [1-methylanthracene co-treated with fluoranthene] results in increased expression of SMAD3 mRNA (PMID 28329830)
- [1-methylanthracene co-treated with fluoranthene] results in decreased expression of SMAD6 mRNA (PMID 28329830)
- [1-methylanthracene co-treated with fluoranthene] results in decreased expression of SMIM11 mRNA (PMID 28329830)
- [1-methylanthracene co-treated with fluoranthene] results in increased expression of SMIM3 mRNA (PMID 28329830)
- [1-methylanthracene co-treated with fluoranthene] results in decreased expression of SMTNL2 mRNA (PMID 28329830)
- [1-methylanthracene co-treated with fluoranthene] results in increased expression of SNAI2 mRNA (PMID 28329830)
- [1-methylanthracene co-treated with fluoranthene] results in decreased expression of SNAPIN mRNA (PMID 28329830)
- [1-methylanthracene co-treated with fluoranthene] results in increased expression of SNHG1 mRNA (PMID 28329830)
- [1-methylanthracene co-treated with fluoranthene] results in increased expression of SNHG12 mRNA (PMID 28329830)
- [1-methylanthracene co-treated with fluoranthene] results in increased expression of SNHG5 mRNA (PMID 28329830)
- [1-methylanthracene co-treated with fluoranthene] results in increased expression of SNHG6 mRNA (PMID 28329830)
- [1-methylanthracene co-treated with fluoranthene] results in increased expression of SNORA23 mRNA (PMID 28329830)
- SB 203580 inhibits the reaction [[1-methylanthracene co-treated with fluoranthene] results in increased expression of SNORA23 mRNA] (PMID 28329830)
- [1-methylanthracene co-treated with fluoranthene] results in increased expression of SNORA62 mRNA (PMID 28329830)
- [1-methylanthracene co-treated with fluoranthene] results in increased expression of SNORA75 mRNA (PMID 28329830)
- [1-methylanthracene co-treated with fluoranthene] results in increased expression of SNORD104 mRNA (PMID 28329830)
- [1-methylanthracene co-treated with fluoranthene] results in increased expression of SNORD3A mRNA (PMID 28329830)
- [1-methylanthracene co-treated with fluoranthene] results in decreased expression of SNX7 mRNA (PMID 28329830)
- [1-methylanthracene co-treated with fluoranthene] results in increased expression of SOCS3 mRNA (PMID 28329830)
- [1-methylanthracene co-treated with fluoranthene] results in decreased expression of SORBS3 mRNA (PMID 28329830)
- [1-methylanthracene co-treated with fluoranthene] results in increased expression of SOX4 mRNA (PMID 28329830)
- [1-methylanthracene co-treated with fluoranthene] results in increased expression of SP3 mRNA (PMID 28329830)
- [1-methylanthracene co-treated with fluoranthene] results in increased expression of SPP1 mRNA (PMID 28329830)
- [1-methylanthracene co-treated with fluoranthene] results in increased expression of SPRED1 mRNA (PMID 28329830)
- [1-methylanthracene co-treated with fluoranthene] results in increased expression of SPRY2 mRNA (PMID 28329830)
- [1-methylanthracene co-treated with fluoranthene] results in increased expression of SPRY4 mRNA (PMID 28329830)
- [1-methylanthracene co-treated with fluoranthene] results in increased expression of SPTY2D1 mRNA (PMID 28329830)
- [1-methylanthracene co-treated with fluoranthene] results in decreased expression of SQLE mRNA (PMID 28329830)
- [1-methylanthracene co-treated with fluoranthene] results in increased expression of SRGAP3 mRNA (PMID 28329830)
- [1-methylanthracene co-treated with fluoranthene] results in decreased expression of SRI mRNA (PMID 28329830)
- [1-methylanthracene co-treated with fluoranthene] results in increased expression of STAM mRNA (PMID 28329830)
- [1-methylanthracene co-treated with fluoranthene] results in increased expression of STAMBPL1 mRNA (PMID 28329830)
- [1-methylanthracene co-treated with fluoranthene] results in decreased expression of STARD10 mRNA (PMID 28329830)
- [1-methylanthracene co-treated with fluoranthene] results in decreased expression of STARD4 mRNA (PMID 28329830)
- [1-methylanthracene co-treated with fluoranthene] results in decreased expression of STC1 mRNA (PMID 28329830)
- [1-methylanthracene co-treated with fluoranthene] results in increased expression of STK40 mRNA (PMID 28329830)
- [1-methylanthracene co-treated with fluoranthene] results in increased expression of STX3 mRNA (PMID 28329830)
- [1-methylanthracene co-treated with fluoranthene] results in increased expression of SUCO mRNA (PMID 28329830)
- [1-methylanthracene co-treated with fluoranthene] results in decreased expression of SUOX mRNA (PMID 28329830)
- [1-methylanthracene co-treated with fluoranthene] results in increased expression of SYDE1 mRNA (PMID 28329830)
- [1-methylanthracene co-treated with fluoranthene] results in increased expression of SYNJ2 mRNA (PMID 28329830)
- [1-methylanthracene co-treated with fluoranthene] results in increased expression of TAF1A mRNA (PMID 28329830)
- [1-methylanthracene co-treated with fluoranthene] results in increased expression of TAF1D mRNA (PMID 28329830)
- [1-methylanthracene co-treated with fluoranthene] results in increased expression of TAF4B mRNA (PMID 28329830)
- SB 203580 inhibits the reaction [[1-methylanthracene co-treated with fluoranthene] results in increased expression of TAF4B mRNA] (PMID 28329830)
- [1-methylanthracene co-treated with fluoranthene] results in increased expression of TAF5 mRNA (PMID 28329830)
- [1-methylanthracene co-treated with fluoranthene] results in increased expression of TANC2 mRNA (PMID 28329830)
- [1-methylanthracene co-treated with fluoranthene] results in increased expression of TANK mRNA (PMID 28329830)
- [1-methylanthracene co-treated with fluoranthene] results in increased expression of TATDN2 mRNA (PMID 28329830)
- [1-methylanthracene co-treated with fluoranthene] results in increased expression of TBC1D15 mRNA (PMID 28329830)
- [1-methylanthracene co-treated with fluoranthene] results in increased expression of TBC1D23 mRNA (PMID 28329830)
- [1-methylanthracene co-treated with fluoranthene] results in increased expression of TBC1D31 mRNA (PMID 28329830)
- [1-methylanthracene co-treated with fluoranthene] results in decreased expression of TBCCD1 mRNA (PMID 28329830)
- [1-methylanthracene co-treated with fluoranthene] results in increased expression of TCP11L2 mRNA (PMID 28329830)
- [1-methylanthracene co-treated with fluoranthene] results in decreased expression of TEF mRNA (PMID 28329830)
- [1-methylanthracene co-treated with fluoranthene] results in decreased expression of TEX261 mRNA (PMID 28329830)
- [1-methylanthracene co-treated with fluoranthene] results in increased expression of TGIF1 mRNA (PMID 28329830)
- [1-methylanthracene co-treated with fluoranthene] results in increased expression of TGOLN1 mRNA (PMID 28329830)
- [1-methylanthracene co-treated with fluoranthene] results in increased expression of THAP6 mRNA (PMID 28329830)
- [1-methylanthracene co-treated with fluoranthene] results in decreased expression of THBD mRNA (PMID 28329830)
- [1-methylanthracene co-treated with fluoranthene] results in increased expression of THEM4 mRNA (PMID 28329830)
- [1-methylanthracene co-treated with fluoranthene] results in decreased expression of THEM6 mRNA (PMID 28329830)
- [1-methylanthracene co-treated with fluoranthene] results in increased expression of TIPARP mRNA (PMID 28329830)
- [1-methylanthracene co-treated with fluoranthene] results in decreased expression of TLCD1 mRNA (PMID 28329830)
- [1-methylanthracene co-treated with fluoranthene] results in decreased expression of TLCD3A mRNA (PMID 28329830)
- [1-methylanthracene co-treated with fluoranthene] results in decreased expression of TLE5 mRNA (PMID 28329830)
- [1-methylanthracene co-treated with fluoranthene] results in increased expression of TMEM11 mRNA (PMID 28329830)
- [1-methylanthracene co-treated with fluoranthene] results in increased expression of TMEM140 mRNA (PMID 28329830)
- [1-methylanthracene co-treated with fluoranthene] results in decreased expression of TMEM164 mRNA (PMID 28329830)
- [1-methylanthracene co-treated with fluoranthene] results in decreased expression of TMEM170 mRNA (PMID 28329830)
- [1-methylanthracene co-treated with fluoranthene] results in decreased expression of TMEM175 mRNA (PMID 28329830)
- [1-methylanthracene co-treated with fluoranthene] results in decreased expression of TMEM19 mRNA (PMID 28329830)
- [1-methylanthracene co-treated with fluoranthene] results in decreased expression of TMEM254 mRNA (PMID 28329830)
- [1-methylanthracene co-treated with fluoranthene] results in increased expression of TMEM39A mRNA (PMID 28329830)
- [1-methylanthracene co-treated with fluoranthene] results in decreased expression of TMEM86A mRNA (PMID 28329830)
- [1-methylanthracene co-treated with fluoranthene] results in decreased expression of TMEM97 mRNA (PMID 28329830)
- [phenanthrene co-treated with fluoranthene co-treated with pyrene] results in increased expression of TNF protein (PMID 37888695)
- [1-methylanthracene co-treated with fluoranthene] results in increased expression of TNFAIP3 mRNA (PMID 28329830)
- [1-methylanthracene co-treated with fluoranthene] results in increased expression of TNFAIP6 mRNA (PMID 28329830)
- [1-methylanthracene co-treated with fluoranthene] results in increased expression of TNFRSF12A mRNA (PMID 28329830)
- [1-methylanthracene co-treated with fluoranthene] results in increased expression of TNFRSF1B mRNA (PMID 28329830)
- [1-methylanthracene co-treated with fluoranthene] results in decreased expression of TNFRSF21 mRNA (PMID 28329830)
- [1-methylanthracene co-treated with fluoranthene] results in increased expression of TNFRSF22 mRNA (PMID 28329830)
- [1-methylanthracene co-treated with fluoranthene] results in increased expression of TNFRSF23 mRNA (PMID 28329830)
- [1-methylanthracene co-treated with fluoranthene] results in increased expression of TNS4 mRNA (PMID 28329830)
- [1-methylanthracene co-treated with fluoranthene] results in increased expression of TOP1 mRNA (PMID 28329830)
- [1-methylanthracene co-treated with fluoranthene] results in increased expression of TRAF5 mRNA (PMID 28329830)
- [1-methylanthracene co-treated with fluoranthene] results in decreased expression of TRAPPC1 mRNA (PMID 28329830)
- [1-methylanthracene co-treated with fluoranthene] results in decreased expression of TRAPPC6A mRNA (PMID 28329830)
- [1-methylanthracene co-treated with fluoranthene] results in increased expression of TRIB1 mRNA (PMID 28329830)
- [1-methylanthracene co-treated with fluoranthene] results in increased expression of TRIB3 mRNA (PMID 28329830)
- [1-methylanthracene co-treated with fluoranthene] results in increased expression of TRIM33 mRNA (PMID 28329830)
- [1-methylanthracene co-treated with fluoranthene] results in increased expression of TRMT10C mRNA (PMID 28329830)
- [1-methylanthracene co-treated with fluoranthene] results in increased expression of TRMT13 mRNA (PMID 28329830)
- [1-methylanthracene co-treated with fluoranthene] results in increased expression of TRMT61A mRNA (PMID 28329830)
- fluoranthene promotes the reaction [Benzo(a)pyrene results in increased expression of TRP53 mRNA] (PMID 22120587)
- fluoranthene promotes the reaction [Benzo(a)pyrene results in increased expression of TRP53 protein] (PMID 22120587)
- fluoranthene promotes the reaction [Benzo(a)pyrene results in increased phosphorylation of TRP53 protein] (PMID 22120587)
- TRP53 results in increased susceptibility to [Benzo(a)pyrene co-treated with fluoranthene] (PMID 22120587)
- [1-methylanthracene co-treated with fluoranthene] results in increased expression of TRP53BP2 mRNA (PMID 28329830)
- [1-methylanthracene co-treated with fluoranthene] results in decreased expression of TRUB1 mRNA (PMID 28329830)
- [1-methylanthracene co-treated with fluoranthene] results in increased expression of TSC22D3 mRNA (PMID 28329830)
- [1-methylanthracene co-treated with fluoranthene] results in decreased expression of TSPAN15 mRNA (PMID 28329830)
- [1-methylanthracene co-treated with fluoranthene] results in increased expression of TSR1 mRNA (PMID 28329830)
- [1-methylanthracene co-treated with fluoranthene] results in decreased expression of TSTD3 mRNA (PMID 28329830)
- [1-methylanthracene co-treated with fluoranthene] results in decreased expression of TTLL1 mRNA (PMID 28329830)
- [1-methylanthracene co-treated with fluoranthene] results in decreased expression of TTYH3 mRNA (PMID 28329830)
- [1-methylanthracene co-treated with fluoranthene] results in decreased expression of TUBA1A mRNA (PMID 28329830)
- [1-methylanthracene co-treated with fluoranthene] results in decreased expression of TVP23A mRNA (PMID 28329830)
- [1-methylanthracene co-treated with fluoranthene] results in decreased expression of TWSG1 mRNA (PMID 28329830)
- [1-methylanthracene co-treated with fluoranthene] results in decreased expression of TXNIP mRNA (PMID 28329830)
- [1-methylanthracene co-treated with fluoranthene] results in increased expression of TXNRD1 mRNA (PMID 28329830)
- SB 203580 inhibits the reaction [[1-methylanthracene co-treated with fluoranthene] results in increased expression of TXNRD1 mRNA] (PMID 28329830)
- [1-methylanthracene co-treated with fluoranthene] results in increased expression of UBC mRNA (PMID 28329830)
- [1-methylanthracene co-treated with fluoranthene] results in increased expression of UBN1 mRNA (PMID 28329830)
- [1-methylanthracene co-treated with fluoranthene] results in increased expression of UGCG mRNA (PMID 28329830)
- [1-methylanthracene co-treated with fluoranthene] results in increased expression of USP36 mRNA (PMID 28329830)
- [1-methylanthracene co-treated with fluoranthene] results in increased expression of USP53 mRNA (PMID 28329830)
- [1-methylanthracene co-treated with fluoranthene] results in increased expression of USP54 mRNA (PMID 28329830)
- [1-methylanthracene co-treated with fluoranthene] results in increased expression of VCAM1 mRNA (PMID 28329830)
- [phenanthrene co-treated with fluoranthene co-treated with pyrene] results in increased expression of VCAM1 mRNA (PMID 37888695)
- [phenanthrene co-treated with fluoranthene co-treated with pyrene] results in increased expression of VCAM1 protein (PMID 37888695)
- SB 203580 inhibits the reaction [[1-methylanthracene co-treated with fluoranthene] results in increased expression of VCAM1 mRNA] (PMID 28329830)
- [1-methylanthracene co-treated with fluoranthene] results in increased expression of VEGFA mRNA (PMID 28329830)
- SB 203580 inhibits the reaction [[1-methylanthracene co-treated with fluoranthene] results in increased expression of VEGFA mRNA] (PMID 28329830)
- [1-methylanthracene co-treated with fluoranthene] results in increased expression of VPS37B mRNA (PMID 28329830)
- [1-methylanthracene co-treated with fluoranthene] results in decreased expression of WBP1 mRNA (PMID 28329830)
- [1-methylanthracene co-treated with fluoranthene] results in increased expression of WDR43 mRNA (PMID 28329830)
- [1-methylanthracene co-treated with fluoranthene] results in decreased expression of WDR83OS mRNA (PMID 28329830)
- [1-methylanthracene co-treated with fluoranthene] results in decreased expression of WNT5A mRNA (PMID 28329830)
- [1-methylanthracene co-treated with fluoranthene] results in decreased expression of WNT9A mRNA (PMID 28329830)
- [1-methylanthracene co-treated with fluoranthene] results in increased expression of XDH mRNA (PMID 28329830)
- [1-methylanthracene co-treated with fluoranthene] results in increased expression of YPEL2 mRNA (PMID 28329830)
- [1-methylanthracene co-treated with fluoranthene] results in increased expression of ZBED5 mRNA (PMID 28329830)
- [1-methylanthracene co-treated with fluoranthene] results in increased expression of ZBTB10 mRNA (PMID 28329830)
- [1-methylanthracene co-treated with fluoranthene] results in increased expression of ZBTB11 mRNA (PMID 28329830)
- [1-methylanthracene co-treated with fluoranthene] results in decreased expression of ZBTB14 mRNA (PMID 28329830)
- [1-methylanthracene co-treated with fluoranthene] results in decreased expression of ZBTB3 mRNA (PMID 28329830)
- [1-methylanthracene co-treated with fluoranthene] results in increased expression of ZC3H12A mRNA (PMID 28329830)
- [1-methylanthracene co-treated with fluoranthene] results in increased expression of ZC3H3 mRNA (PMID 28329830)
- [1-methylanthracene co-treated with fluoranthene] results in decreased expression of ZC3HAV1L mRNA (PMID 28329830)
- [1-methylanthracene co-treated with fluoranthene] results in decreased expression of ZC4H2 mRNA (PMID 28329830)
- [1-methylanthracene co-treated with fluoranthene] results in decreased expression of ZCCHC17 mRNA (PMID 28329830)
- [1-methylanthracene co-treated with fluoranthene] results in increased expression of ZCCHC7 mRNA (PMID 28329830)
- [1-methylanthracene co-treated with fluoranthene] results in increased expression of ZFAND5 mRNA (PMID 28329830)
- [1-methylanthracene co-treated with fluoranthene] results in decreased expression of ZFP248 mRNA (PMID 28329830)
- [1-methylanthracene co-treated with fluoranthene] results in decreased expression of ZFP322A mRNA (PMID 28329830)
- [1-methylanthracene co-treated with fluoranthene] results in decreased expression of ZFP324 mRNA (PMID 28329830)
- [1-methylanthracene co-treated with fluoranthene] results in increased expression of ZFP330 mRNA (PMID 28329830)
- [1-methylanthracene co-treated with fluoranthene] results in increased expression of ZFP36 mRNA (PMID 28329830)
- [1-methylanthracene co-treated with fluoranthene] results in increased expression of ZFP36L1 mRNA (PMID 28329830)
- [1-methylanthracene co-treated with fluoranthene] results in decreased expression of ZFP418 mRNA (PMID 28329830)
- [1-methylanthracene co-treated with fluoranthene] results in increased expression of ZFP52 mRNA (PMID 28329830)
- [1-methylanthracene co-treated with fluoranthene] results in increased expression of ZFP608 mRNA (PMID 28329830)
- [1-methylanthracene co-treated with fluoranthene] results in decreased expression of ZFP760 mRNA (PMID 28329830)
- [1-methylanthracene co-treated with fluoranthene] results in decreased expression of ZFP763 mRNA (PMID 28329830)
- [1-methylanthracene co-treated with fluoranthene] results in increased expression of ZFP791 mRNA (PMID 28329830)
- [1-methylanthracene co-treated with fluoranthene] results in increased expression of ZFP9 mRNA (PMID 28329830)
- [1-methylanthracene co-treated with fluoranthene] results in increased expression of ZFP945 mRNA (PMID 28329830)
- [1-methylanthracene co-treated with fluoranthene] results in increased expression of ZFP948 mRNA (PMID 28329830)
- [1-methylanthracene co-treated with fluoranthene] results in increased expression of ZFP955B mRNA (PMID 28329830)
- [1-methylanthracene co-treated with fluoranthene] results in increased expression of ZFP959 mRNA (PMID 28329830)
- [1-methylanthracene co-treated with fluoranthene] results in increased expression of ZRANB1 mRNA (PMID 28329830)
- [1-methylanthracene co-treated with fluoranthene] results in increased expression of ZSWIM4 mRNA (PMID 28329830)
- [1-methylanthracene co-treated with fluoranthene] results in increased expression of ZSWIM6 mRNA (PMID 28329830)

Effects on cell and tissue processes:
- [1-methylanthracene co-treated with fluoranthene] promotes the reaction [[Benzo(a)pyrene results in increased cellular response to DNA damage stimulus] which results in increased abundance of benzo(a)pyrene-DNA adduct], in Pulmonary Alveoli, Cell Line (PMID 29170806)
- 2-(2-amino-3-methoxyphenyl)-4H-1-benzopyran-4-one inhibits the reaction [fluoranthene results in decreased gap junction channel activity], in Leydig Cells (PMID 30668803)
- calphostin C inhibits the reaction [fluoranthene results in decreased gap junction channel activity], in Leydig Cells (PMID 30668803)
- fluoranthene results in decreased gap junction channel activity, in Leydig Cells (PMID 30668803)
- [1-methylanthracene co-treated with fluoranthene] results in decreased gap junction-mediated intercellular transport, in Lung, Epithelial Cells, Cell Line (PMID 30690640)
- PLA2G4A affects the reaction [[1-methylanthracene co-treated with fluoranthene] results in decreased gap junction-mediated intercellular transport], in Lung, Epithelial Cells, Cell Line (PMID 30690640)
- [1-methylanthracene co-treated with fluoranthene] results in increased glycerophospholipid metabolic process, in Lung, Epithelial Cells, Cell Line (PMID 30690640)
- [1-methylanthracene co-treated with fluoranthene] results in increased positive regulation of p38MAPK cascade, in Lung, Epithelial Cells, Cell Line (PMID 30690640)
- PLA2G4A affects the reaction [[1-methylanthracene co-treated with fluoranthene] results in increased positive regulation of p38MAPK cascade], in Lung, Epithelial Cells, Cell Line (PMID 30690640)
- [1-methylanthracene co-treated with fluoranthene] results in increased positive regulation of prostaglandin biosynthetic process, in Lung, Epithelial Cells, Cell Line (PMID 30690640)
- SB 203580 inhibits the reaction [[1-methylanthracene co-treated with fluoranthene] results in increased positive regulation of prostaglandin biosynthetic process], in Lung, Epithelial Cells, Cell Line (PMID 30690640)
